Causal activity model. Organism: Saccharomyces cerevisiae S288C.

Other statements:
- GCV1 (part of glycine cleavage complex) [mutant phenotype: PMID 9047339]

Gene products: GCV1

Model: GCV1 Scer glycine cleavage